Signaling by Amyloid-beta precursor protein
Organism: Homo sapiens
Source: CellPhoneDB v5

Ligand -> receptor pairs (+ joins subunits):
1. APP -> TNFRSF21 (ligand-receptor)
2. APP -> CD74 (ligand-receptor; PMID 19849849)
3. APP -> FPR2 (ligand-receptor)
4. APP -> SORL1 (ligand-receptor)
5. APP -> PLXNA4 (ligand-receptor)
6. APP -> TREM2+TYROBP (ligand-receptor; PMID 27477013)

Ligand-side genes: APP (Amyloid-beta precursor protein)
Receptor genes: CD74 (HLA class II histocompatibility antigen gamma chain); FPR2 (N-formyl peptide receptor 2); PLXNA4 (Plexin-A4); SORL1 (Sortilin-related receptor); TNFRSF21 (Tumor necrosis factor receptor superfamily member 21); TREM2 (Triggering receptor expressed on myeloid cells 2); TYROBP (TYRO protein tyrosine kinase-binding protein)